hsa-miR-1294
Mus musculus, miRTarBase

Content: experimentally tested microRNA to target interactions; genes are those of the organism named

Weak evidence from HITS-CLIP聽, PMID 24038734 (1):
Ptpn3
